Arsenic (part 38 of 41)
Homo sapiens, Comparative Toxicogenomics Database, MeSH D001151

- [sodium arsenite results in increased abundance of Arsenic] which results in increased expression of ZNF34 mRNA (PMID 39836092)
- [[sodium arsenite results in increased abundance of Arsenic] co-treated with [manganese chloride results in increased abundance of Manganese]] results in increased expression of ZNF35 mRNA (PMID 39836092)
- [[sodium arsenite results in increased abundance of Arsenic] co-treated with [manganese chloride results in increased abundance of Manganese]] results in increased expression of ZNF354C mRNA (PMID 39836092)
- [sodium arsenite results in increased abundance of Arsenic] which results in increased expression of ZNF354C mRNA (PMID 39836092)
- [sodium arsenite results in increased abundance of Arsenic] which results in increased expression of ZNF362 mRNA (PMID 39836092)
- [[sodium arsenite results in increased abundance of Arsenic] co-treated with [manganese chloride results in increased abundance of Manganese]] results in increased expression of ZNF382 mRNA (PMID 39836092)
- [sodium arsenite results in increased abundance of Arsenic] which results in increased expression of ZNF382 mRNA (PMID 39836092)
- [[sodium arsenite results in increased abundance of Arsenic] co-treated with [manganese chloride results in increased abundance of Manganese]] results in increased expression of ZNF384 mRNA (PMID 39836092)
- [[sodium arsenite results in increased abundance of Arsenic] co-treated with [manganese chloride results in increased abundance of Manganese]] results in increased expression of ZNF391 mRNA (PMID 39836092)
- [sodium arsenite results in increased abundance of Arsenic] which results in increased expression of ZNF398 mRNA (PMID 39836092)
- [sodium arsenite results in increased abundance of Arsenic] which results in increased expression of ZNF41 mRNA (PMID 39836092)
- [[sodium arsenite results in increased abundance of Arsenic] co-treated with [manganese chloride results in increased abundance of Manganese]] results in increased expression of ZNF418 mRNA (PMID 39836092)
- [sodium arsenite results in increased abundance of Arsenic] which results in increased expression of ZNF418 mRNA (PMID 39836092)
- [[sodium arsenite results in increased abundance of Arsenic] co-treated with [manganese chloride results in increased abundance of Manganese]] results in increased expression of ZNF419 mRNA (PMID 39836092)
- [sodium arsenite results in increased abundance of Arsenic] which results in increased expression of ZNF419 mRNA (PMID 39836092)
- [[sodium arsenite results in increased abundance of Arsenic] co-treated with [manganese chloride results in increased abundance of Manganese]] results in decreased expression of ZNF428 mRNA (PMID 39836092)
- [sodium arsenite results in increased abundance of Arsenic] which results in decreased expression of ZNF428 mRNA (PMID 39836092)
- [sodium arsenite results in increased abundance of Arsenic] which results in increased expression of ZNF43 mRNA (PMID 39836092)
- [[sodium arsenite results in increased abundance of Arsenic] co-treated with [manganese chloride results in increased abundance of Manganese]] results in increased expression of ZNF449 mRNA (PMID 39836092)
- [sodium arsenite results in increased abundance of Arsenic] which results in increased expression of ZNF449 mRNA (PMID 39836092)
- [sodium arsenite results in increased abundance of Arsenic] which results in increased expression of ZNF451 mRNA (PMID 39836092)
- [sodium arsenite results in increased abundance of Arsenic] which results in increased expression of ZNF460 mRNA (PMID 39836092)
- [[sodium arsenite results in increased abundance of Arsenic] co-treated with [manganese chloride results in increased abundance of Manganese]] results in decreased expression of ZNF462 mRNA (PMID 39836092)
- [sodium arsenite results in increased abundance of Arsenic] which results in decreased expression of ZNF462 mRNA (PMID 39836092)
- [sodium arsenate results in increased abundance of Arsenic] which results in decreased expression of ZNF467 mRNA (PMID 32525701)
- [[sodium arsenite results in increased abundance of Arsenic] co-treated with [manganese chloride results in increased abundance of Manganese]] results in increased expression of ZNF468 mRNA (PMID 39836092)
- [sodium arsenite results in increased abundance of Arsenic] which results in increased expression of ZNF468 mRNA (PMID 39836092)
- [[sodium arsenite results in increased abundance of Arsenic] co-treated with [manganese chloride results in increased abundance of Manganese]] results in increased expression of ZNF473 mRNA (PMID 39836092)
- [sodium arsenite results in increased abundance of Arsenic] which results in increased expression of ZNF473 mRNA (PMID 39836092)
- [sodium arsenite results in increased abundance of Arsenic] which results in increased expression of ZNF484 mRNA (PMID 39836092)
- [[sodium arsenite results in increased abundance of Arsenic] co-treated with [manganese chloride results in increased abundance of Manganese]] results in increased expression of ZNF486 mRNA (PMID 39836092)
- [sodium arsenite results in increased abundance of Arsenic] which results in increased expression of ZNF486 mRNA (PMID 39836092)
- [[sodium arsenite results in increased abundance of Arsenic] co-treated with [manganese chloride results in increased abundance of Manganese]] results in decreased expression of ZNF503 mRNA (PMID 39836092)
- [sodium arsenite results in increased abundance of Arsenic] which results in decreased expression of ZNF503 mRNA (PMID 39836092)
- [[sodium arsenite results in increased abundance of Arsenic] co-treated with [manganese chloride results in increased abundance of Manganese]] results in increased expression of ZNF507 mRNA (PMID 39836092)
- [sodium arsenite results in increased abundance of Arsenic] which results in increased expression of ZNF507 mRNA (PMID 39836092)
- [sodium arsenite results in increased abundance of Arsenic] which results in decreased expression of ZNF512B mRNA (PMID 39836092)
- [sodium arsenite results in increased abundance of Arsenic] which results in increased expression of ZNF548 mRNA (PMID 39836092)
- [sodium arsenite results in increased abundance of Arsenic] which results in increased expression of ZNF557 mRNA (PMID 39836092)
- [sodium arsenite results in increased abundance of Arsenic] which results in increased expression of ZNF561 mRNA (PMID 39836092)
- [[sodium arsenite results in increased abundance of Arsenic] co-treated with [manganese chloride results in increased abundance of Manganese]] results in increased expression of ZNF562 mRNA (PMID 39836092)
- [sodium arsenite results in increased abundance of Arsenic] which results in increased expression of ZNF562 mRNA (PMID 39836092)
- [[sodium arsenite results in increased abundance of Arsenic] co-treated with [manganese chloride results in increased abundance of Manganese]] results in increased expression of ZNF57 mRNA (PMID 39836092)
- [[sodium arsenite results in increased abundance of Arsenic] co-treated with [manganese chloride results in increased abundance of Manganese]] results in increased expression of ZNF584 mRNA (PMID 39836092)
- [sodium arsenite results in increased abundance of Arsenic] which results in decreased expression of ZNF587B mRNA (PMID 39836092)
- [sodium arsenite results in increased abundance of Arsenic] which results in decreased expression of ZNF592 mRNA (PMID 39836092)
- [[sodium arsenite results in increased abundance of Arsenic] co-treated with [manganese chloride results in increased abundance of Manganese]] results in increased expression of ZNF594 mRNA (PMID 39836092)
- [sodium arsenite results in increased abundance of Arsenic] which results in increased expression of ZNF607 mRNA (PMID 39836092)
- [sodium arsenite results in increased abundance of Arsenic] which results in increased expression of ZNF613 mRNA (PMID 39836092)
- [[sodium arsenite results in increased abundance of Arsenic] co-treated with [manganese chloride results in increased abundance of Manganese]] results in increased expression of ZNF614 mRNA (PMID 39836092)
- [sodium arsenite results in increased abundance of Arsenic] which results in increased expression of ZNF621 mRNA (PMID 39836092)
- [[sodium arsenite results in increased abundance of Arsenic] co-treated with [manganese chloride results in increased abundance of Manganese]] results in increased expression of ZNF626 mRNA (PMID 39836092)
- [sodium arsenite results in increased abundance of Arsenic] which results in decreased expression of ZNF638 mRNA (PMID 39836092)
- [[sodium arsenite results in increased abundance of Arsenic] co-treated with [manganese chloride results in increased abundance of Manganese]] results in increased expression of ZNF649 mRNA (PMID 39836092)
- [sodium arsenite results in increased abundance of Arsenic] which results in increased expression of ZNF649 mRNA (PMID 39836092)
- [sodium arsenite results in increased abundance of Arsenic] which results in increased expression of ZNF654 mRNA (PMID 39836092)
- [sodium arsenate results in increased abundance of Arsenic] which results in decreased expression of ZNF662 mRNA (PMID 32525701)
- [sodium arsenite results in increased abundance of Arsenic] which results in increased expression of ZNF664 mRNA (PMID 39836092)
- [[sodium arsenite results in increased abundance of Arsenic] co-treated with [manganese chloride results in increased abundance of Manganese]] results in increased expression of ZNF669 mRNA (PMID 39836092)
- [sodium arsenite results in increased abundance of Arsenic] which results in increased expression of ZNF669 mRNA (PMID 39836092)
- [[sodium arsenite results in increased abundance of Arsenic] co-treated with [manganese chloride results in increased abundance of Manganese]] results in increased expression of ZNF672 mRNA (PMID 39836092)
- [sodium arsenite results in increased abundance of Arsenic] which results in increased expression of ZNF674 mRNA (PMID 39836092)
- [sodium arsenite results in increased abundance of Arsenic] which results in increased expression of ZNF680 mRNA (PMID 39836092)
- [sodium arsenate results in increased abundance of Arsenic] which results in decreased expression of ZNF688 mRNA (PMID 32525701)
- [[sodium arsenite results in increased abundance of Arsenic] co-treated with [manganese chloride results in increased abundance of Manganese]] results in decreased expression of ZNF69 mRNA (PMID 39836092)
- [[sodium arsenite results in increased abundance of Arsenic] co-treated with [manganese chloride results in increased abundance of Manganese]] results in increased expression of ZNF699 mRNA (PMID 39836092)
- [sodium arsenite results in increased abundance of Arsenic] which results in increased expression of ZNF699 mRNA (PMID 39836092)
- [sodium arsenate results in increased abundance of Arsenic] which results in decreased expression of ZNF706 mRNA (PMID 32525701)
- [sodium arsenite results in increased abundance of Arsenic] which results in decreased expression of ZNF711 mRNA (PMID 39836092)
- [sodium arsenite results in increased abundance of Arsenic] which results in decreased expression of ZNF713 mRNA (PMID 39836092)
- [sodium arsenite results in increased abundance of Arsenic] which results in decreased expression of ZNF721 mRNA (PMID 39836092)
- [sodium arsenite results in increased abundance of Arsenic] which results in increased expression of ZNF724 mRNA (PMID 39836092)
- [[sodium arsenite results in increased abundance of Arsenic] co-treated with [manganese chloride results in increased abundance of Manganese]] results in increased expression of ZNF728 mRNA (PMID 39836092)
- [sodium arsenite results in increased abundance of Arsenic] which results in increased expression of ZNF728 mRNA (PMID 39836092)
- [sodium arsenite results in increased abundance of Arsenic] which results in increased expression of ZNF737 mRNA (PMID 39836092)
- [[sodium arsenite results in increased abundance of Arsenic] co-treated with [manganese chloride results in increased abundance of Manganese]] results in increased expression of ZNF746 mRNA (PMID 39836092)
- [sodium arsenite results in increased abundance of Arsenic] which results in increased expression of ZNF746 mRNA (PMID 39836092)
- [sodium arsenate results in increased abundance of Arsenic] which results in decreased expression of ZNF750 mRNA (PMID 32525701)
- [sodium arsenite results in increased abundance of Arsenic] which results in decreased expression of ZNF76 mRNA (PMID 39836092)
- [[sodium arsenite results in increased abundance of Arsenic] co-treated with [manganese chloride results in increased abundance of Manganese]] results in decreased expression of ZNF764 mRNA (PMID 39836092)
- [sodium arsenite results in increased abundance of Arsenic] which results in decreased expression of ZNF77 mRNA (PMID 39836092)
- [sodium arsenite results in increased abundance of Arsenic] which results in increased expression of ZNF77 mRNA (PMID 39836092)
- [[sodium arsenite results in increased abundance of Arsenic] co-treated with [manganese chloride results in increased abundance of Manganese]] results in increased expression of ZNF778 mRNA (PMID 39836092)
- [sodium arsenite results in increased abundance of Arsenic] which results in increased expression of ZNF778 mRNA (PMID 39836092)
- [sodium arsenite results in increased abundance of Arsenic] which results in increased expression of ZNF780A mRNA (PMID 39836092)
- [[sodium arsenite results in increased abundance of Arsenic] co-treated with [manganese chloride results in increased abundance of Manganese]] results in decreased expression of ZNF79 mRNA (PMID 39836092)
- [[sodium arsenite results in increased abundance of Arsenic] co-treated with [manganese chloride results in increased abundance of Manganese]] results in increased expression of ZNF790 mRNA (PMID 39836092)
- [sodium arsenite results in increased abundance of Arsenic] which results in increased expression of ZNF790 mRNA (PMID 39836092)
- [sodium arsenite results in increased abundance of Arsenic] which results in increased expression of ZNF791 mRNA (PMID 39836092)
- [[sodium arsenite results in increased abundance of Arsenic] co-treated with [manganese chloride results in increased abundance of Manganese]] results in increased expression of ZNF8 mRNA (PMID 39836092)
- [sodium arsenite results in increased abundance of Arsenic] which results in increased expression of ZNF800 mRNA (PMID 39836092)
- [[sodium arsenite results in increased abundance of Arsenic] co-treated with [manganese chloride results in increased abundance of Manganese]] results in increased expression of ZNF805 mRNA (PMID 39836092)
- [sodium arsenite results in increased abundance of Arsenic] which results in increased expression of ZNF805 mRNA (PMID 39836092)
- [[sodium arsenite results in increased abundance of Arsenic] co-treated with [manganese chloride results in increased abundance of Manganese]] results in increased expression of ZNF823 mRNA (PMID 39836092)
- [sodium arsenite results in increased abundance of Arsenic] which results in increased expression of ZNF823 mRNA (PMID 39836092)
- [sodium arsenate results in increased abundance of Arsenic] which results in increased expression of ZNF83 mRNA (PMID 32525701)
- [[sodium arsenite results in increased abundance of Arsenic] co-treated with [manganese chloride results in increased abundance of Manganese]] results in increased expression of ZNF830 mRNA (PMID 39836092)
- [[sodium arsenite results in increased abundance of Arsenic] co-treated with [manganese chloride results in increased abundance of Manganese]] results in increased expression of ZNF844 mRNA (PMID 39836092)
- [sodium arsenite results in increased abundance of Arsenic] which results in increased expression of ZNF844 mRNA (PMID 39836092)
- [[sodium arsenite results in increased abundance of Arsenic] co-treated with [manganese chloride results in increased abundance of Manganese]] results in increased expression of ZNF85 mRNA (PMID 39836092)
- [sodium arsenite results in increased abundance of Arsenic] which results in increased expression of ZNF85 mRNA (PMID 39836092)
- [[sodium arsenite results in increased abundance of Arsenic] co-treated with [manganese chloride results in increased abundance of Manganese]] results in increased expression of ZNF852 mRNA (PMID 39836092)
- [sodium arsenite results in increased abundance of Arsenic] which results in increased expression of ZNF852 mRNA (PMID 39836092)
- [sodium arsenite results in increased abundance of Arsenic] which results in increased expression of ZNF92 mRNA (PMID 39836092)
- [sodium arsenite results in increased abundance of Arsenic] which results in increased expression of ZNHIT1 mRNA (PMID 39836092)
- [[sodium arsenite results in increased abundance of Arsenic] co-treated with [manganese chloride results in increased abundance of Manganese]] results in increased expression of ZNHIT6 mRNA (PMID 39836092)
- [sodium arsenite results in increased abundance of Arsenic] which results in increased expression of ZNHIT6 mRNA (PMID 39836092)
- [[sodium arsenite results in increased abundance of Arsenic] co-treated with [manganese chloride results in increased abundance of Manganese]] results in decreased expression of ZNRF1 mRNA (PMID 39836092)
- [sodium arsenite results in increased abundance of Arsenic] which results in decreased expression of ZNRF1 mRNA (PMID 39836092)
- [[sodium arsenite results in increased abundance of Arsenic] co-treated with [manganese chloride results in increased abundance of Manganese]] results in decreased expression of ZNRF2 mRNA (PMID 39836092)
- [[sodium arsenite results in increased abundance of Arsenic] co-treated with [manganese chloride results in increased abundance of Manganese]] results in increased expression of ZNRF3 mRNA (PMID 39836092)
- [sodium arsenite results in increased abundance of Arsenic] which results in increased expression of ZNRF3 mRNA (PMID 39836092)
- [sodium arsenite results in increased abundance of Arsenic] which results in increased expression of ZPR1 mRNA (PMID 39836092)
- [[sodium arsenite results in increased abundance of Arsenic] co-treated with [manganese chloride results in increased abundance of Manganese]] results in increased expression of ZRANB2 mRNA (PMID 39836092)
- [sodium arsenite results in increased abundance of Arsenic] which results in increased expression of ZRANB2 mRNA (PMID 39836092)
- [sodium arsenite results in increased abundance of Arsenic] which results in increased expression of ZRSR2 mRNA (PMID 39836092)
- [[sodium arsenite results in increased abundance of Arsenic] co-treated with [manganese chloride results in increased abundance of Manganese]] results in increased expression of ZSCAN29 mRNA (PMID 39836092)
- [[sodium arsenite results in increased abundance of Arsenic] co-treated with [manganese chloride results in increased abundance of Manganese]] results in decreased expression of ZSWIM8 mRNA (PMID 39836092)
- [sodium arsenite results in increased abundance of Arsenic] which results in decreased expression of ZSWIM8 mRNA (PMID 39836092)
- [[sodium arsenite results in increased abundance of Arsenic] co-treated with [manganese chloride results in increased abundance of Manganese]] results in increased expression of ZUP1 mRNA (PMID 39836092)
- [sodium arsenite results in increased abundance of Arsenic] which results in decreased expression of ZWINT mRNA (PMID 39836092)
- [[sodium arsenite results in increased abundance of Arsenic] co-treated with [manganese chloride results in increased abundance of Manganese]] results in decreased expression of ZZEF1 mRNA (PMID 39836092)

Effects on cell and tissue processes:
- Arsenic results in increased alkaline phosphatase activity, in Liver, Serum (PMID 21740555)
- Arsenic affects alpha-amino acid metabolic process, in Urine (PMID 25577196)
- [[ABT-737 co-treated with Benzo(a)pyrene] co-treated with [sodium arsenite results in increased abundance of Arsenic]] results in decreased apoptotic process, in Bronchi, Cell Line, Transformed (PMID 32802178)
- Arsenic affects apoptotic process, in Prostate, Cell Line (PMID 25227780)
- Arsenic inhibits the reaction [Fluorouracil inhibits the reaction [WT161 results in increased apoptotic process]], in Caco-2 Cells (PMID 36861143)
- Arsenic inhibits the reaction [Fluorouracil results in increased apoptotic process], in Caco-2 Cells (PMID 36861143)
- Arsenic promotes the reaction [[Fluorouracil co-treated with WT161] results in increased apoptotic process], in Caco-2 Cells (PMID 36861143)
- Arsenic promotes the reaction [Panobinostat results in increased apoptotic process], in Caco-2 Cells (PMID 36861143)
- Arsenic promotes the reaction [WT161 results in increased apoptotic process], in Caco-2 Cells (PMID 36861143)
- Arsenic results in decreased apoptotic process, in Caco-2 Cells (PMID 36861143)
- Arsenic results in increased apoptotic process, in Stomach, Cell Line, Tumor (PMID 31822296)
- ATF3 protein affects the reaction [[sodium arsenite results in increased abundance of Arsenic] which results in increased apoptotic process], in Bronchi, Epithelial Cells, Cell Line, Transformed (PMID 33921748)
- [[ATF3 protein affects the susceptibility to Arsenic] which affects the susceptibility to Cisplatin] which affects apoptotic process, in Lung, Epithelial Cells, Cell Line, Transformed (PMID 34364923)
- [[ATF3 protein affects the susceptibility to Arsenic] which affects the susceptibility to Paclitaxel] which affects apoptotic process, in Lung, Epithelial Cells, Cell Line, Transformed (PMID 34364923)
- benzyloxycarbonylvalyl-alanyl-aspartyl fluoromethyl ketone inhibits the reaction [Arsenic results in increased apoptotic process], in Stomach, Cell Line, Tumor (PMID 31822296)
- Fluorouracil inhibits the reaction [Arsenic results in decreased apoptotic process], in Caco-2 Cells (PMID 36861143)
- NFATC3 protein affects the reaction [Arsenic results in increased apoptotic process], in Stomach, Cell Line, Tumor (PMID 31822296)
- NFE2L1 protein alternative form inhibits the reaction [[sodium arsenite results in increased abundance of Arsenic] which results in increased apoptotic process], in HaCaT Cells (PMID 32188015)
- [Oxaliplatin co-treated with Arsenic] results in increased apoptotic process, in Caco-2 Cells (PMID 36861143)
- [[sodium arsenite results in increased abundance of Arsenic] which co-treated with ABT-737] results in increased apoptotic process, in Bronchi, Cell Line, Transformed (PMID 32802178)
- [sodium arsenite results in increased abundance of Arsenic] which results in increased apoptotic process, in HaCaT Cells (PMID 32188015)
- [sodium arsenite results in increased abundance of Arsenic] which results in increased apoptotic process, in Bronchi, Epithelial Cells, Cell Line, Transformed (PMID 33921748)
- USP7 protein affects the reaction [[[ABT-737 co-treated with Benzo(a)pyrene] co-treated with [sodium arsenite results in increased abundance of Arsenic]] results in decreased apoptotic process], in Bronchi, Cell Line, Transformed (PMID 32802178)
- [[Cadmium Chloride results in increased abundance of Cadmium] co-treated with [Mercuric Chloride results in increased abundance of Mercury]] promotes the reaction [[[sodium arsenite results in increased abundance of Arsenic] which affects ATP metabolic process] which results in decreased abundance of Adenosine Triphosphate], in Hep G2 Cells, Intracellular Space (PMID 33497711)
- [sodium arsenite results in increased abundance of Arsenic] which affects ATP metabolic process, in Hep G2 Cells, Intracellular Space (PMID 33497711)
- [[sodium arsenite results in increased abundance of Arsenic] which affects ATP metabolic process] which results in decreased abundance of Adenosine Triphosphate, in Hep G2 Cells, Intracellular Space (PMID 33497711)
- [sodium arsenate results in increased abundance of Arsenic] which results in increased autophagosome assembly, in Prostate, Epithelial Cells, Spheroids, Cellular (PMID 32525701)
- [sodium arsenite results in increased abundance of Arsenic] which results in increased autophagy, in Bronchi, Epithelial Cells, Cell Line (PMID 32645460)
- Arsenic affects behavior, in Brain (PMID 33154986)
- [sodium arsenite results in increased abundance of Arsenic] which affects beta-catenin destruction complex, in Prostate, Cell Line, Tumor (PMID 39818140)
- [sodium arsenite results in increased abundance of Arsenic] which affects beta-catenin destruction complex, in PC-3 Cells (PMID 39818140)
- [[sodium arsenite results in increased abundance of Arsenic] which affects beta-catenin destruction complex] which results in increased phosphorylation of GSK3B protein, in Prostate, Cell Line, Tumor (PMID 39818140)
- [[sodium arsenite results in increased abundance of Arsenic] which affects beta-catenin destruction complex] which results in increased phosphorylation of GSK3B protein, in PC-3 Cells (PMID 39818140)
- Arsenic affects blood vessel development, in Carotid Arteries, Tunica Intima, Tunica Media (PMID 23757599)
- Arsenic results in decreased bone development, in Fetus, Femur (PMID 30696509)
- [sodium arsenite results in increased abundance of Arsenic] which results in decreased calcium-dependent cysteine-type endopeptidase activity, in Lymphocytes, Cells, Cultured (PMID 31398423)
- Arsenic results in decreased CD4-positive, alpha-beta T cell lineage commitment, in Fetal Blood, CD4-Positive T-Lymphocytes (PMID 24525453)
- Arsenic results in increased CD8-positive, alpha-beta T cell differentiation, in CD8-Positive T-Lymphocytes (PMID 23757598)
- Arsenic results in increased CD8-positive, alpha-beta T cell lineage commitment, in Fetal Blood, CD8-Positive T-Lymphocytes (PMID 24525453)
- Arsenic results in increased cell-cell adhesion, in MCF-7 Cells (PMID 33047385)
- Arsenic results in increased cell-cell signaling via exosome, in Prostate, Epithelial Cells, Cell Line (PMID 30169766)
- 2,2',4,4'-tetrabromodiphenyl ether promotes the reaction [[sodium arsenite results in increased abundance of Arsenic] which results in increased cell chemotaxis], in Liver, Cell Line, Transformed (PMID 39922519)
- 2-(4-morpholinyl)-8-phenyl-4H-1-benzopyran-4-one inhibits the reaction [[sodium arsenite results in increased abundance of Arsenic] which results in increased cell chemotaxis], in PC-3 Cells (PMID 39818140)
- 2-(4-morpholinyl)-8-phenyl-4H-1-benzopyran-4-one inhibits the reaction [[sodium arsenite results in increased abundance of Arsenic] which results in increased cell chemotaxis], in Prostate, Cell Line, Tumor (PMID 39818140)
- Arsenic results in increased cell chemotaxis, in MCF-7 Cells (PMID 33047385)
- [ATF3 protein affects the susceptibility to Arsenic] which affects cell chemotaxis, in Lung, Epithelial Cells, Cell Line, Transformed (PMID 34364923)
- [sodium arsenite results in increased abundance of Arsenic] promotes the reaction [2,2',4,4'-tetrabromodiphenyl ether results in increased cell chemotaxis], in Liver, Cell Line, Transformed (PMID 39922519)
- [sodium arsenite results in increased abundance of Arsenic] which results in increased cell chemotaxis, in Bronchi, Epithelial Cells, Cell Line (PMID 32645460)
- [sodium arsenite results in increased abundance of Arsenic] which results in increased cell chemotaxis, in Liver, Cell Line, Transformed (PMID 39922519)
- [sodium arsenite results in increased abundance of Arsenic] which results in increased cell chemotaxis, in PC-3 Cells (PMID 39818140)
- [sodium arsenite results in increased abundance of Arsenic] which results in increased cell chemotaxis, in Prostate, Cell Line, Tumor (PMID 39818140)
- [sodium arsenite results in increased abundance of Arsenic] which results in increased cell death, in Hep G2 Cells (PMID 33497711)
- Arsenic results in decreased cell growth, in Stomach, Cell Line, Tumor (PMID 31822296)
- Arsenic results in increased cell migration, in Caco-2 Cells (PMID 36861143)
- HTRA1 protein inhibits the reaction [Arsenic results in increased cell migration], in Caco-2 Cells (PMID 36861143)
- Arsenic promotes the reaction [Estradiol results in increased cell population proliferation], in MCF-7 Cells (PMID 33047385)
- [ATF3 protein affects the susceptibility to Arsenic] which affects cell population proliferation, in Lung, Epithelial Cells, Cell Line, Transformed (PMID 34364923)
- ferulic acid inhibits the reaction [[sodium arsenite results in increased abundance of Arsenic] which results in decreased cell population proliferation], in Caco-2 Cells (PMID 38881217)
- MCL1 protein affects the reaction [[[sodium arsenite results in increased abundance of Arsenic] which co-treated with Benzo(a)pyrene] inhibits the reaction [ABT-737 results in decreased cell population proliferation]], in Bronchi, Cell Line, Transformed (PMID 32802178)
- [[sodium arsenite results in increased abundance of Arsenic] which co-treated with Benzo(a)pyrene] inhibits the reaction [ABT-737 results in decreased cell population proliferation], in Bronchi, Cell Line, Transformed (PMID 32802178)
- [sodium arsenite results in increased abundance of Arsenic] which results in decreased cell population proliferation, in Caco-2 Cells (PMID 38881217)
- [sodium arsenite results in increased abundance of Arsenic] which results in increased cell population proliferation, in Bronchi, Epithelial Cells, Cell Line, Transformed (PMID 37061066)
- [Silybin co-treated with Arsenic] affects cell redox homeostasis, in Prostate, Cell Line, Tumor (PMID 25868784)
- ferrostatin-1 inhibits the reaction [[[sodium arsenite results in increased abundance of Arsenic] which affects cellular iron ion homeostasis] which results in increased abundance of Iron], in Kidney, Cell Line, Transformed (PMID 37879473)
- salvianolic acid A inhibits the reaction [[[sodium arsenite results in increased abundance of Arsenic] which affects cellular iron ion homeostasis] which results in increased abundance of Iron], in Kidney, Cell Line, Transformed (PMID 37879473)
